myh10 (ZFIN:ZDB-GENE-030616-162)
GO-CAM causal activity model. Organism: Danio rerio.

Annotated activities:
- myh10 acts causally upstream of or within regulation of cell shape [mutant phenotype: PMID 25446029]
- myh10 acts causally upstream of or within actin filament bundle distribution [mutant phenotype: PMID 25446029]
- myh10 acts causally upstream of or within midbrain-hindbrain boundary morphogenesis [mutant phenotype: PMID 25446029]